Targets of HAP4
Saccharomyces cerevisiae S288C, Saccharomyces Genome Database

Regulator gene: YKL109W, transcription factor HAP4

Activated targets (2):
- LPD1 (YFL018C), dihydrolipoyl dehydrogenase: carbon catabolite activation of transcription
- CYC1 (YJR048W), cytochrome c isoform 1: cellular response to ethanol
